Reaction: 2-oxoglutarate (MNXM1368744) + a reduced two electron carrier (MNXM36) + L-arginine (MNXM739527) = D-nopaline (MNXM3248) + Acceptor (MNXM8975) + H2O (WATER)
Not balanced or not checked.
Compounds:
- 2-oxoglutarate (MNXM1368744; chebi:16810), C5H4O5, charge -2, SMILES O=C([O-])CCC(=O)C(=O)[O-]
- a reduced two electron carrier (MNXM36; metacycM:Donor-H2), H4*, charge 0, SMILES [H][*]([H])([H])[H]
- L-arginine (MNXM739527; chebi:32682), C6H15N4O2, charge 1, SMILES NC(=[NH2+])NCCC[C@H]([NH3+])C(=O)[O-]
- D-nopaline (MNXM3248; chebi:58074), C11H19N4O6, charge -1, SMILES NC(=[NH2+])NCCC[C@H]([NH2+][C@H](CCC(=O)[O-])C(=O)[O-])C(=O)[O-]
- Acceptor (MNXM8975; keggC:C00028)
- H2O (WATER; mnx:WATER), H2O, charge 0, SMILES [H]O[H]

The same reaction in each source database:
- MetaCyc: H2O + an oxidized electron carrier + D-nopaline => a reduced two electron carrier + 2-oxoglutarate + L-arginine
- ModelSEED: H2O + D-Nopaline + Acceptor = 2-Oxoglutarate + L-Arginine + Donor-H2

Names: D-nopaline dehydrogenase; D-nopaline synthase; Nopaline synthase; D-NOPALINE-DEHYDROGENASE-RXN.c; D-NOPALINE-DEHYDROGENASE-RXN.e
EC numbers: 1.5; 1.5.1.19 (D-nopaline dehydrogenase)
Source identifiers: MetaCyc D-NOPALINE-DEHYDROGENASE-RXN, ModelSEED rxn19374, ModelSEED rxn19375
MetaNetX MNXR115809
